Pathway figure: Network Pharmacology-Based Study on Irritable Bowel Syndrome Prevention and Treatment Utilizing Shenling Baizhu Powder
Paper: A Network Pharmacology-Based Study on Irritable Bowel Syndrome Prevention and Treatment Utilizing Shenling Baizhu Powder. Meng Meng, et al. Biomed Res Int. 2021;2021:4579850. PMC8632384, F9
Text mining of the figure suggests these Homo sapiens genes: TNF, TRO, FADD, MKKS, CA1

Caption: Enrichment results of the TNF signaling pathway. Note that the red pentagram is the protein mapped from SLBZP.
